Pathway: 1,6-anhydro-N-acetylmuramate degradation
Organism: Brucella anthropi (strain ATCC 49188 / DSM 6882 / CCUG 24695 / JCM 21032 / LMG 3331 / NBRC 15819 / NCTC 12168 / Alc 37) (Ochrobactrum anthropi)

Class: Amino-sugar metabolism

Member: Anhydro-N-acetylmuramic acid kinase, gene anmK (Oant_3131), UniProt A6X3N5, EC 2.7.1.170
  1,6-anhydro-N-acetyl-beta-muramate + ATP + H2O = N-acetyl-D-muramate 6-phosphate + ADP + H(+) [RHEA:24952]
  Function: Catalyzes the specific phosphorylation of 1,6-anhydro-N-acetylmuramic acid (anhMurNAc) with the simultaneous cleavage of the 1,6-anhydro ring, generating MurNAc-6-P. Is required for the utilization of anhMurNAc either imported from the medium or derived from its own cell wall murein, and thus plays a role in cell wall recycling.
  Evidence for the pathway: by sequence model
Member: N-acetylmuramic acid 6-phosphate etherase, gene murQ (Oant_3125), UniProt A6X3M9, EC 4.2.1.126
  N-acetyl-D-muramate 6-phosphate + H2O = N-acetyl-D-glucosamine 6-phosphate + (R)-lactate [RHEA:26410]
  Evidence for the pathway: by sequence model
